Reaction: H2O + Adenosine-5'-O-p-nitrophenylphosphoramidate <-> AMP + 4-Nitroaniline (SABIO-RK)

Homo sapiens: Hydrolases (EC 3).
  Adenosine-5'-O-p-nitrophenylphosphoramidate + H2O => 4-Nitroaniline + AMP; recombinant; pH 7.2, 30 °C; Km(Adenosine-5'-O-p-nitrophenylphosphoramidate) 0.000128 ± 3.5e-05 M, concentration(Mg2+) 0.0005 M, concentration(Adenosine-5'-O-p-nitrophenylphosphoramidate) 5e-05 to 0.0007 M, kcat 0.0223 ± 0.0031 s^-1